4-amino-2-methyl-5-diphosphomethylpyrimidine biosynthesis I

Organisms with evidence: Arabidopsis thaliana col, Bacillus subtilis subtilis 168, Escherichia coli K-12 substr. MG1655, Salmonella enterica enterica serovar Typhimurium
Source: MetaCyc

Reaction steps:
1. S-adenosyl-L-methionine + 5-amino-1-(5-phospho-β-D-ribosyl)imidazole => 4-amino-2-methyl-5-(phosphooxymethyl)pyrimidine + 5'-deoxyadenosine + L-methionine + formate + carbon monoxide + 3 H+ (EC 4.1.99.17; PYRIMSYN1-RXN)
   enzyme: phosphomethylpyrimidine synthase [Bacillus subtilis], encoded by thiC (BSU08790); inhibited by thiamine, 4-amino-2-methyl-5-(phosphooxymethyl)pyrimidine
   enzyme: phosphomethylpyrimidine synthase [Caulobacter vibrioides], encoded by thiC (CC_2029); cofactors: a [4Fe-4S] iron-sulfur cluster
   enzyme: phosphomethylpyrimidine synthase [Arabidopsis thaliana], encoded by THIC (At2g29630); located in chloroplast, chloroplast stroma
   enzyme: phosphomethylpyrimidine synthase [Escherichia coli], encoded by thiC (b3994); cofactors: S-adenosyl-L-methionine, NAD(P)H, NADPH, NADH; located in cytosol
2. 4-amino-2-methyl-5-(phosphooxymethyl)pyrimidine + ATP => 4-amino-2-methyl-5-(diphosphooxymethyl)pyrimidine + ADP (EC 2.7.4.7; PYRIMSYN3-RXN)
   enzyme: HMP-P kinase [Saccharomyces cerevisiae], encoded by THI20 (YOL055C)
   enzyme: phosphomethylpyrimidine kinase [Escherichia coli], encoded by thiD (b2103); located in cytosol
   enzyme: hydroxymethylpyrimidine phosphate (HMP-P) kinase [Saccharomyces cerevisiae], encoded by THI21 (YPL258C)
   enzyme: 4-amino-2-methyl-5-hydroxymethylpyrimidine phosphate kinase [Arabidopsis thaliana], encoded by TH1 (At1g22940)
   enzyme: 4-amino-2-methyl-5-phosphomethylpyrimidine kinase [Bacillus subtilis], encoded by thiD (BSU11710)

Genes (6): thiC, THIC, THI20, thiD, THI21, TH1

Identifier: PWY-6890
Synonyms: HMP-PP biosynthesis
Pathway class: 4-amino-2-methyl-5-diphosphomethylpyrimidine biosynthesis
Part of: superpathway of thiamine diphosphate biosynthesis II; superpathway of thiamine diphosphate biosynthesis III (eukaryotes); superpathway of thiamine diphosphate biosynthesis I
Linked pathways: 5-amino-1-(5-phospho-β-D-ribosyl)imidazole -> 5-Aminoimidazole Ribonucleotide Biosynthesis; 4-amino-2-methyl-5-(diphosphooxymethyl)pyrimidine -> thiamine diphosphate biosynthesis I (E. coli); 5-amino-1-(5-phospho-β-D-ribosyl)imidazole -> 5-aminoimidazole ribonucleotide biosynthesis I -> 5-aminoimidazole ribonucleotide biosynthesis II; 4-amino-2-methyl-5-(diphosphooxymethyl)pyrimidine -> thiamine diphosphate biosynthesis I (E. coli)
Expected taxonomic range: Viridiplantae; Alveolata; Archaea; Bacteria
